Nucleotide Metabolism in Lactococcus lactis subsp. cremoris MG1363
Subsystem of iNF517, a genome-scale metabolic model of Lactococcus lactis subsp. cremoris MG1363. It holds 2 reactions and 3 genes.

1. DUTP diphosphatase (DUTPDP), EC 3.6.1.-, 3.6.1.23, 3.6.1.9
   DUTP + H2O => DUMP + H+ + Diphosphate  (cytosol)
   Genes: LLMG_RS04195 or LLMG_RS01010
   Rhea 10251, 10249; KEGG R02100; MetaNetX MNXR97822

2. Phosphopentomutase 2 (deoxyribose) (PPM2), EC 5.4.2.7
   2-Deoxy-D-ribose 1-phosphate <=> 2-Deoxy-D-ribose 5-phosphate  (cytosol)
   Genes: LLMG_RS08060
   Rhea 25208, 27660; KEGG R02749; MetaNetX MNXR103116